Ube2f: innate immunity interactions
Curated in InnateDB. Organism: Mus musculus.

Stat4 interacts with Ube2f (transcriptional regulation; Ube2f dna). chromatin immunoprecipitation array, CD4-positive helper T cell, PMID 19710469